MNXR206629: reaction in the MetaNetX namespace

Reaction: 3(S)-hydroxy-docosa-7,10,13,16,19-all-cis-pentaenoyl-CoA (MNXM1560347) = (2E,7Z,10Z,13Z,16Z,19Z)-docosahexaenoyl-CoA (MNXM730934) + H2O (WATER)
Mass and charge balanced.
Compounds:
- 3(S)-hydroxy-docosa-7,10,13,16,19-all-cis-pentaenoyl-CoA (MNXM1560347; vmhM:CE4817), C43H64N7O18P3S, charge -4, SMILES CCC=CCC=CCC=CCC=CCC=CCCCC(O)CC(=O)SCCN=C([O-])CCN=C([O-])C(O)C(C)(C)COP(=O)(O)OP(=O)(O)OCC1OC(N2C=NC3=C(N)N=CN=C32)C(O)C1OP(=O)([O-])[O-]
- (2E,7Z,10Z,13Z,16Z,19Z)-docosahexaenoyl-CoA (MNXM730934; chebi:76461), C43H62N7O17P3S, charge -4, SMILES CC/C=C\C/C=C\C/C=C\C/C=C\C/C=C\CCC/C=C/C(=O)SCCNC(=O)CCNC(=O)[C@H](O)C(C)(C)COP(=O)([O-])OP(=O)([O-])OC[C@H]1O[C@@H](N2C=NC3=C2N=CN=C3N)[C@H](O)[C@@H]1OP(=O)([O-])[O-]
- H2O (WATER; mnx:WATER), H2O, charge 0, SMILES [H]O[H]

The same reaction in each source database:
- VMH RE3122C: 3(S)-hydroxy-docosa-7,10,13,16,19-all-cis-pentaenoyl-CoA => Water + 2-trans-7,10,13,16,19-all-cis-docosahexaenoyl-CoA
- VMH RE3122R: 3(S)-hydroxy-docosa-7,10,13,16,19-all-cis-pentaenoyl-CoA => Water + 2-trans-7,10,13,16,19-all-cis-docosahexaenoyl-CoA
